Drug group: Gadobenic acid
KEGG drug group DG01186

Members
D08018  Gadobenic acid (INN)
D04283  Gadobenate dimeglumine (USAN); Meglumine gadobenate (JAN)  <US>

Comment
ATC code: V08CA08
